Ortholog: small nucleolar RNA SNORD51
KEGG ortholog K14885
Symbol: SNORD51, U51, SNR39_59

## Functional classification
KEGG Orthology (KO) > Brite Hierarchies > Protein families: genetic information processing > Ribosome biogenesis
KEGG Orthology (KO) > Brite Hierarchies > RNA family > Non-coding RNAs
Ribosome biogenesis > Related small nucleolar RNAs > Box C/D snoRNAs > SnoRNAs act as guides for 2'-O-ribose methylation
Non-coding RNAs > Small nucleolar RNA

## Genes in model organisms
Homo sapiens (human): 124900347, SNORD51
Mus musculus (house mouse): Gm26457
Drosophila melanogaster (fruit fly): Dmel_CR34527, Dmel_CR34528
Saccharomyces cerevisiae (budding yeast): SNR39, SNR59
Arabidopsis thaliana (thale cress): AT1G06247, AT1G06277
Rattus norvegicus (rat): Snord51

## References
Kiss-Laszlo Z et al. Site-specific ribose methylation of preribosomal RNA: a novel function for small nucleolar RNAs. Cell 85:1077-88 (1996) PMID:8674114
Creamer TJ et al. Transcriptome-wide binding sites for components of the Saccharomyces cerevisiae non-poly(A) termination pathway: Nrd1, Nab3, and Sen1. PLoS Genet 7:e1002329 (2011) doi:10.1371/journal.pgen.1002329
